Ortholog: carboxynorspermidine synthase
KEGG ortholog K13746
Symbol: cansdh
EC: 1.5.1.43

## Reactions catalysed
Putrescine + L-Aspartate 4-semialdehyde + NADPH + H+ <=> Carboxyspermidine + H2O + NADP+ (R09079)
1,3-Diaminopropane + L-Aspartate 4-semialdehyde + NADPH + H+ <=> Carboxynorspermidine + H2O + NADP+ (R09080)

## Pathways
Arginine and proline metabolism (map00330)
Metabolic pathways (map01100)

## Functional classification
Enzymes > 1. Oxidoreductases > 1.5  Acting on the CH-NH group of donors > 1.5.1  With NAD+ or NADP+ as acceptor > 1.5.1.43  carboxynorspermidine synthase

## Cross-references
COG: COG1748

## References
Lee J et al. An alternative polyamine biosynthetic pathway is widespread in bacteria and essential for biofilm formation in Vibrio cholerae. J Biol Chem 284:9899-907 (2009) PMID:19196710
